Pathway figure: Diagrammatic representation of the canonical Wnt signaling pathway
Paper: Wnt signaling in bone formation and its therapeutic potential for bone diseases. Jeong Hwan Kim, et al. Ther Adv Musculoskelet Dis. 2013 Feb;5(1):13-31. PMC3582304, F1
Candidate Homo sapiens genes, from OCR of the figure and alias matching: LRP6, LRP5, GSK3B, APC, CTNNB1

Caption: Diagrammatic representation of the canonical Wnt signaling pathway. In the presence of the Wnt ligand, the ligand binds to frizzled (Fzd) receptor and its coreceptor low-density lipoprotein receptor-related protein (LRP)-5/6. Disheveled (Dvl) is subsequently activated, which inhibits glycogen synthase kinase 3β (GSK3β) from phosphorylating β catenin. The cytoplasmic level of β catenin consequently rises, and β catenin translocates into the nucleus to bind with transcriptional factors T-cell factor (Tcf)/lymphoid enhancer-binding factor (Lef-1), upregulating the target gene expression. In the absence of the Wnt ligand, GSK3β constitutively phosphorylates β catenin which leads to ubiquitination and proteosomal degradation of β catenin. Thus, the target gene expression level remains low.
